Ortholog: Chaseviridae RNA polymerase
KEGG ortholog K26633
